Alterations in rice chloroplast integrity, photosynthesis and metabolome associated with pathogenesis of Rhizoctonia solani
Alterations in rice chloroplast integrity, photosynthesis and metabolome associated with pathogenesis of Rhizoctonia solani. Srayan Ghosh, et al. Sci Rep. 2017;7:41610. PMC5292701, Figure 5

Integrated metabolome and transcriptome analysis reveals major processes that are affected during pathogenesis. The filled boxes represent metabolites identified through GC-MS analysis while the filled arrows indicate differentially regulated genes. The red and green colors represent upregulation and downregulation respectively. The analysis identified increased levels of tyrosine, phenyalanine, dopamine, sinapate metabolites and upregulation of genes such as phenyl ammonia lyase, tyrosine decarboxylase, 4 coumarate CoA ligase and cinnamyl alcohol dehydrogenase associated with phenylpropanoid pathway. Further induction of pyruvate, 1,4 butanediol, γ-aminobutyrate, succinate and malate suggested enhanced respiration as these metabolites are involved in TCA cycle. We also found two phytohormones, salicylate and its sugar conjugate dihydroxybenzoic acid along with jasmonate precursor α-linolenic acid to be induced in the infected sheath. Beside these, some other amino acids such as asparagine, valine, serine and isoleucine were upregulated while threonine and aspartic acid were downregulated. Notably, sugar alcohol myo-inositol and glucuronic acid involved in oxidative stress response and cell wall biosynthesis respectively were found downregulated.
